A KEGG ortholog group

Pathways
  Neutrophil extracellular trap formation (map04613)

Functional classification
  Enzymes > 3. Hydrolases > 3.5  Acting on carbon-nitrogen bonds, other than peptide bonds > 3.5.3  In linear amidines > 3.5.3.15  protein-arginine deiminase

The ortholog described above: protein-arginine deiminase 4
KEGG ortholog K24669
Symbol: PADI4, PAD4
EC: 3.5.3.15

Genes in model organisms
  Homo sapiens (human): PADI4
  Mus musculus (house mouse): Padi4
  Rattus norvegicus (rat): Padi4

Cross-references
  GO: 0004668

References
  Nakashima K et al. Molecular characterization of peptidylarginine deiminase in HL-60 cells induced by retinoic acid and 1alpha,25-dihydroxyvitamin D(3). J Biol Chem 274:27786-92 (1999) doi:10.1074/jbc.274.39.27786
